EC 1.5.3.1: sarcosine oxidase (BRENDA) (part 3 of 4)
Reaction: sarcosine + H2O + O2 = glycine + formaldehyde + H2O2

Source tissue:
- commercial preparation; Arthrobacter sp., Bacillus sp. (in: Bacteria) [Pundir 2011, Kumar 2017]
- liver; Cricetulus griseus, Mus musculus [Chikayama 2000]

Variants:
- immobilization of the enzyme onto alkylamine and arylamine glass by crosslinking with glutaraldehyde for determination of serum sarcosine, method, overview. The enzyme shows a decrease in optimum pH and KM, and an increase in optimum temperature and time for linearity after immobilization; Arthrobacter sp. [Pundir 2011]
- production of soluble apoenzyme lacking covalently bound FAD by controlled expression in Escherichia coli. Reconstitution of enzyme by incubation with FAD; Bacillus sp. (in: Bacteria) [Hassan-Abdallah 2005]
- C265A (almost wild type activity but much more stable against thiol modifying inhibitors); Arthrobacter sp. [Nishiya 1995]
- C265D (almost wild type activity but much more stable against thiol modifying inhibitors); Arthrobacter sp. [Nishiya 1995]
- C265R (almost wild type activity but much more stable against thiol modifying inhibitors); Arthrobacter sp. [Nishiya 1995]
- C265S (almost wild type activity but much more stable against thiol modifying inhibitors); Arthrobacter sp. [Nishiya 1995]
- C314A (mutation of the covalent attachment site of FAD, mutant forms unstable complexes with FAD. In situ reconstitution of activity by assaying mutant in presence of FAD or 8-nor-8-chloro-FAD, giving a specific activity of 14% or 80% of wild-type, resp. Mutant exhibits high affinity for reduced flavin); Bacillus sp. (in: Bacteria) [Hassan-Abdallah 2006]
- C315A inactive, no bound FAD, forms stable non-covalent complex with 5-deazaFAD; Bacillus sp. (in: Bacteria) [Hassan-Abdallah 2008a]
- C318S (modification of covalent flavin attachment site, mutant with extremely weak activity); Arthrobacter sp. [Nishiya 2000]
- C318S (no enzymatic activity); Arthrobacter sp. [Nishiya 1995]
- D35A (D35 important for interaction with FAD); Arthrobacter sp. [Nishiya 1996]
- D35E (D35 important for interaction with FAD); Arthrobacter sp. [Nishiya 1996]
- D35N (D35 important for interaction with FAD); Arthrobacter sp. [Nishiya 1996]
- F235V/F339L (mutant can be expressed as soluble protein); Thermomicrobium roseum [Zheng 2018]
- H173N (leads to catalytically inactive beta subunit, study on organization of subunits and coenzymes); Corynebacterium sp. [Eschenbrenner 2001]
- H269N His269 is probably not the active-site base but involved in interaction with substrate; Bacillus sp. (in: Bacteria) [Zhao 2002b]
- H45A contains covalently bound FAD, 4fold less FAD than in wild type enzyme, catalytic properties similar than wild type enzyme, 50% of wild type activity; Bacillus sp. (in: Bacteria) [Hassan-Abdallah 2008a]
- H45N contains covalently bound FAD, 4fold less FAD than in wild type enzyme, catalytic properties similar than wild type enzyme, 50% of wild type activity; Bacillus sp. (in: Bacteria) [Hassan-Abdallah 2008a]
- K171A (39% activity of the wild-type enzyme, strongly increased Km for oxygen); Corynebacterium sp. U-96 [Saito 2007]
- K171A (the mutant shows 39% activity of the wild type enzyme); Corynebacterium sp. U-96 [Lahham 2021]
- K171D (32% activity of the wild-type enzyme, strongly increased Km for oxygen); Corynebacterium sp. U-96 [Saito 2007]
- K171D (the mutant shows 32% activity of the wild type enzyme); Corynebacterium sp. U-96 [Lahham 2021]
- K171R (58% activity of the wild-type enzyme); Corynebacterium sp. U-96 [Saito 2007]
- K171R (the mutant shows 58% activity of the wild type enzyme); Corynebacterium sp. U-96 [Lahham 2021]
- K265A (at least 250fold decrease in reaction rate. Crystallization analysis); Bacillus sp. (in: Bacteria) [Jorns 2010]
- K265A (only traces of activity); Bacillus sp. (in: Bacteria) [Zhao 2008]
- K265M (at least 250fold decrease in reaction rate. Crystallization analysis); Bacillus sp. (in: Bacteria) [Jorns 2010]
- K265M (only traces of activity); Bacillus sp. (in: Bacteria) [Zhao 2008]
- K265Q (at least 250fold decrease in reaction rate. Crystallization analysis); Bacillus sp. (in: Bacteria) [Jorns 2010]
- K265Q (only traces of activity); Bacillus sp. (in: Bacteria) [Zhao 2008]
- K265R (at least 250fold decrease in reaction rate. Crystallization analysis); Bacillus sp. (in: Bacteria) [Jorns 2010]
- K265R (less than 30% of covalently bound FAD, strongly reduced turnover); Bacillus sp. (in: Bacteria) [Zhao 2008]
- K358A (inactive); Corynebacterium sp. U-96 [Saito 2007, Lahham 2021]
- K358D (inactive); Corynebacterium sp. U-96 [Saito 2007, Lahham 2021]
- K358R (0.07% of activity, increased Km); Corynebacterium sp. U-96 [Saito 2007]
- R49A inactive, no bound FAD, forms stable non-covalent complex with 5-deazaFAD; Bacillus sp. (in: Bacteria) [Hassan-Abdallah 2008a]
- R49K (40fold decrease of turnover, 150fold decrease of catalytic efficiency, structure very similar to wild type enzyme); Bacillus sp. (in: Bacteria) [Hassan-Abdallah 2008b]
- R49K contains covalently bound FAD, 4fold less FAD than in wild type enzyme, 4% of wild type activity; Bacillus sp. (in: Bacteria) [Hassan-Abdallah 2008a]
- R49Q inactive; Bacillus sp. (in: Bacteria) [Hassan-Abdallah 2008a]
- Y317F (20fold decrease in the maxumim rate of the reductive half-reaction. Unlike wild-type, Kd-values of mutant are pH-dependent); Bacillus sp. (in: Bacteria) [Zhao 2005]
- Y358R (the variant displays 0.07% activity and a higher apparent KM for sarcosine as compared to wild type enzyme); Corynebacterium sp. U-96 [Lahham 2021]

Subunits:
- structure of isolated subunit tetramers, overview; Thermococcus kodakarensis [Lee 2012]
- study on organization of subunits and coenzymes; Corynebacterium sp. [Eschenbrenner 2001]
- x * 43000, SDS-PAGE; Thermomicrobium roseum [Tong 2016, Xin 2019]
- x * 43000, SDS-PAGE, recombinant protein; Thermomicrobium roseum [Zheng 2018]
- x * 43000, calculated, x * 51000, SDS-PAGE; Bacillus sp. (in: Bacteria) [Guo 2006]
- x * 51000; Bacillus sp. (in: Bacteria) [Liu 2010]
- dimer (or trimer, alpha,beta or alpha,beta2, 100000 (alpha), 55000 (beta), SDS-PAGE); Achromobacter denitrificans [Kim 1986]
- heterooctamer (4 * 54000, recombinant alpha-subunnit, + 4 * 43000, recombinant beta-subunit, SDS-PAGE, (alphabeta)4 , the recombinant alpha subunit forms a dimeric structure and behaves as an NADH dehydrogenase, while the beta subunit is a tetramer that has sarcosine oxidase and L-proline dehydrogenase activity.. The SOX complex assembles into the heterooctameric (alphabeta)4 form and shows NADH dehydrogenase activity, transmission electron microscopy and gel filtration); Thermococcus kodakarensis [Lee 2012]
- heterotetramer; Corynebacterium sp., Corynebacterium sp. U-96 [Saito 2012, Watanabe 2015]
- heterotetramer (1 * 103000 + 1 * 44000 + 1 * 21000 + 1 * 11000, SDS-PAGE); Corynebacterium sp. U-96 [Lahham 2021]
- heterotetramer (1 * 110000 + 1 * 44000 + 1 * 21000 + 1 * 10000, calculated from amino acid sequence); Corynebacterium sp. U-96 [Jorns 1985]
- heterotetramer (crystallization data); Corynebacterium sp., Stenotrophomonas maltophilia [Ida 2005a, Chen 2006]
- heterotetramer (x-ray crystallography); Corynebacterium sp. U-96 [Ida 2005b]
- monomer; Bacillus sp. (in: Bacteria) [Bucci 2016]
- monomer (1 * 42000); Bacillus sp. (in: Bacteria) [Matsuda 1987]
- monomer (1 * 43182, calculated from sequence); Bacillus sp. BSD-8 [Pietra 2015]
- monomer (1 * 44000); Bacillus sp. (in: Bacteria) [Zhao 2008]
- monomer (1 * 45000, gel filtration, SDS-PAGE); Cylindrocarpon didymum [Mori 1980]
- monomer (1 * 46000, SDS-PAGE); Bacillus sp. BSD-8 [Tong 2013]
- tetramer (1 * 100000 + 1 * 42000 + 1 * 20000 + 1 * 6000, SDS-PAGE); Corynebacterium sp. [Kvalnes-Krick 1986]
- tetramer (1 * 110000 (A) + 1 * 44000 (B) + 1 * 21000 (C) + 1 * 10000 (D), SDS-PAGE); Corynebacterium sp. [Suzuki 1981]
- tetramer (1 * 96000 + 1 * 45000 + 1 * 23000 + 1 * 14000, SDS-PAGE); Paenarthrobacter ureafaciens [Ogushi 1988]
- tetramer (heterotetramer); Corynebacterium sp. [Mukouyama 2004]

Molecular weight:
- 10000 Da (1 * 110000 (A) + 1 * 44000 (B) + 1 * 21000 (C) + 1 * 10000 (D), SDS-PAGE); Corynebacterium sp. [Suzuki 1981]
- 100000 Da (1 * 100000 + 1 * 42000 + 1 * 20000 + 1 * 6000, SDS-PAGE); Corynebacterium sp. [Kvalnes-Krick 1986]
- 110000 Da (1 * 110000 (A) + 1 * 44000 (B) + 1 * 21000 (C) + 1 * 10000 (D), SDS-PAGE); Corynebacterium sp. [Suzuki 1981]
- 14000 Da (1 * 96000 + 1 * 45000 + 1 * 23000 + 1 * 14000, SDS-PAGE); Paenarthrobacter ureafaciens [Ogushi 1988]
- 160000 Da (isolated recombinant beta-subunit, native PAGE); Thermococcus kodakarensis [Lee 2012]
- 168000 Da (gel filtration); Corynebacterium sp. [Kvalnes-Krick 1986]
- 174000 Da; Corynebacterium sp. [Hayashi 1980a]
- 174000 Da (calculated from amino acid sequence); Corynebacterium sp. U-96 [Jorns 1985]
- 174000 Da (gel filtration); Corynebacterium sp. U-96 [Hayashi 1980b]
- 174000 Da (meniscus depletion method); Corynebacterium sp. [Suzuki 1981]
- 185000 Da (gel filtration); Paenarthrobacter ureafaciens [Ogushi 1988]
- 190000 Da (gel filtration); Achromobacter denitrificans [Kim 1986]
- 20000 Da (1 * 100000 + 1 * 42000 + 1 * 20000 + 1 * 6000, SDS-PAGE); Corynebacterium sp. [Kvalnes-Krick 1986]
- 21000 Da (1 * 110000 (A) + 1 * 44000 (B) + 1 * 21000 (C) + 1 * 10000 (D), SDS-PAGE); Corynebacterium sp. [Suzuki 1981]
- 23000 Da (1 * 96000 + 1 * 45000 + 1 * 23000 + 1 * 14000, SDS-PAGE); Paenarthrobacter ureafaciens [Ogushi 1988]
- 42000 Da (1 * 100000 + 1 * 42000 + 1 * 20000 + 1 * 6000, SDS-PAGE); Corynebacterium sp. [Kvalnes-Krick 1986]
- 42000 Da (gel filtration, SDS-PAGE); Bacillus sp. (in: Bacteria) [Matsuda 1987]
- 43000 Da (4 * 54000, recombinant alpha-subunnit, + 4 * 43000, recombinant beta-subunit, SDS-PAGE, (alphabeta)4 , the recombinant alpha subunit forms a dimeric structure and behaves as an NADH dehydrogenase, while the beta subunit is a tetramer that has sarcosine oxidase and L-proline dehydrogenase activity.. The SOX complex assembles into the heterooctameric (alphabeta)4 form and shows NADH dehydrogenase activity, transmission electron microscopy and gel filtration); Thermococcus kodakarensis [Lee 2012]
- 43000 Da (x * 43000, calculated, x * 51000, SDS-PAGE); Bacillus sp. (in: Bacteria) [Guo 2006]
- 43800 Da (soluble enzyme, mass spectrum analysis); Bacillus sp. BSD-8 [Tong 2014]
- 44000 Da (1 * 110000 (A) + 1 * 44000 (B) + 1 * 21000 (C) + 1 * 10000 (D), SDS-PAGE); Corynebacterium sp. [Suzuki 1981]
- 44000 Da (1 * 44000); Bacillus sp. (in: Bacteria) [Zhao 2008]
- 44000 Da (gel filtration, SDS-PAGE); Streptomyces sp. [Inouye 1987]
- 45000 Da (1 * 45000, gel filtration, SDS-PAGE); Cylindrocarpon didymum [Mori 1980]
- 45000 Da (1 * 96000 + 1 * 45000 + 1 * 23000 + 1 * 14000, SDS-PAGE); Paenarthrobacter ureafaciens [Ogushi 1988]
- 45000-48000 Da (gel filtration, SDS-PAGE); Cylindrocarpon didymum [Mori 1980]
- 48000 Da (and 51700, modified enzyme covalently bound with about two or three poly-Lys, mass spectrum analysis); Bacillus sp. BSD-8 [Tong 2014]
- 51000 Da (x * 43000, calculated, x * 51000, SDS-PAGE); Bacillus sp. (in: Bacteria) [Guo 2006]
- 51000 Da (x * 51000); Bacillus sp. (in: Bacteria) [Liu 2010]
- 51700 Da (and 48000, modified enzyme covalently bound with about two or three poly-Lys, mass spectrum analysis); Bacillus sp. BSD-8 [Tong 2014]
- 54000 Da (4 * 54000, recombinant alpha-subunnit, + 4 * 43000, recombinant beta-subunit, SDS-PAGE, (alphabeta)4 , the recombinant alpha subunit forms a dimeric structure and behaves as an NADH dehydrogenase, while the beta subunit is a tetramer that has sarcosine oxidase and L-proline dehydrogenase activity.. The SOX complex assembles into the heterooctameric (alphabeta)4 form and shows NADH dehydrogenase activity, transmission electron microscopy and gel filtration); Thermococcus kodakarensis [Lee 2012]
- 6000 Da (1 * 100000 + 1 * 42000 + 1 * 20000 + 1 * 6000, SDS-PAGE); Corynebacterium sp. [Kvalnes-Krick 1986]
- 96000 Da (1 * 96000 + 1 * 45000 + 1 * 23000 + 1 * 14000, SDS-PAGE); Paenarthrobacter ureafaciens [Ogushi 1988]

pH optimum:
- 7.5 (immobilized enzyme); Arthrobacter sp. [Pundir 2011]
- 8; Streptomyces sp., Bacillus sp. (in: Bacteria), Achromobacter denitrificans [Inouye 1987, Matsuda 1987, Kim 1987]
- 8 (assay at); Corynebacterium sp., Thermococcus kodakarensis, Bacillus sp. (in: Bacteria) [Mukouyama 2004, Lee 2012, Xin 2016]
- 8-9; Corynebacterium sp. [Saito 2012]
- 8.3; Paenarthrobacter ureafaciens [Ogushi 1988]
- 8.5; Bacillus sp. (in: Bacteria) [Guo 2006, Liu 2010]
- 8.5-9; Bacillus sp. (in: Bacteria) [Matsuda 1987]
- 9 (free enzyme); Arthrobacter sp. [Pundir 2011]

pH range:
- 5.8-10.5 (activity range); Corynebacterium sp. [Saito 2012]
- 6-10 (pH 10: about 55% of maximum activity); Paenarthrobacter ureafaciens [Ogushi 1988]
- 6-10 (pH 10: about 70% of maximum activity); Corynebacterium sp. [Suzuki 1981]
- 6-10 (pH 10: about 80% of maximum activity); Streptomyces sp. [Inouye 1987]
- 6-10 (pH 6: about 35% of maximum activity); Paenarthrobacter ureafaciens, Corynebacterium sp. [Ogushi 1988, Suzuki 1981]
- 6-10 (pH 6: about 65% of maximum activity); Streptomyces sp. [Inouye 1987]
- 7-10; Bacillus sp. (in: Bacteria) [Guo 2006]

Temperature optimum:
- 25 °C (assay at); Corynebacterium sp. [Mukouyama 2004]
- 37 °C; Bacillus sp. (in: Bacteria), Achromobacter denitrificans [Matsuda 1987, Kim 1987]
- 37 °C (assay at); Thermomicrobium roseum, Bacillus sp. (in: Bacteria), Bacillus sp. BSD-8 [Tong 2016, Xin 2016, Tong 2013, Tong 2015]
- 37 °C (free enzyme); Arthrobacter sp. [Pundir 2011]
- 37-40 °C (immobilized enzyme); Arthrobacter sp. [Pundir 2011]
- 60 °C; Bacillus sp. (in: Bacteria) [Guo 2006, Liu 2010]
- 65-70 °C (mutant F235V/F339L); Thermomicrobium roseum [Zheng 2018]
- 80 °C (assay at); Thermococcus kodakarensis [Lee 2012]

pH stability:
- 5 (labile below); Bacillus sp. (in: Bacteria) [Matsuda 1987]
- 5-10 (37°C, 2.5 h, more than 90% of initial activity of poly-lysine modified enzyme is maintained); Bacillus sp. BSD-8 [Tong 2014]
- 6.5-11; Bacillus sp. (in: Bacteria) [Guo 2006]
- 6.5-9.5 (20°C, stable for 20 h); Paenarthrobacter ureafaciens [Ogushi 1988]
- 7-10; Bacillus sp. (in: Bacteria) [Matsuda 1987]
- 7-9; Streptomyces sp. [Inouye 1987]
- 8-10 (purified enzyme, stable at); Bacillus sp. (in: Bacteria) [Liu 2010]

Thermal stability:
- 100 °C (melting temperature); Thermomicrobium roseum [Xin 2019]
- 20 °C (pH 6.5-9.5, 20 h); Paenarthrobacter ureafaciens [Ogushi 1988]
- 30 °C (pH 7-9, 10 min); Bacillus sp. (in: Bacteria) [Matsuda 1987]
- 37 °C (pH 8.0, 7 days, residual activity of soluble enzyme is 7.9%, residual activity poly-lysine modified enzyme is 95.6%); Bacillus sp. BSD-8 [Tong 2014]
- 40 °C (pH 8.0, 24 h, 50% loss of activity); Paenarthrobacter ureafaciens [Ogushi 1988]
- 45 °C (10 min, complete loss of activity); Corynebacterium sp. [Suzuki 1981]
- 60 °C (10 min, residual activity of soluble enzyme is 2.3%, residual activity poly-lysine modified enzymeis 74.7%); Bacillus sp. BSD-8 [Tong 2014]
- 60 °C (purified enzyme, stable at); Bacillus sp. (in: Bacteria) [Liu 2010]
- 60 °C (stable); Bacillus sp. (in: Bacteria) [Guo 2006]
- 65 °C (10 min, complete loss of activity); Bacillus sp. (in: Bacteria) [Guo 2006]

Stability:
- modified technique is successfully established for efficiently improving the stability of sarcosine oxidase via poly-Lys covalent binding onto enzymatic surface. Compared to the free enzyme, higher pH stability and thermostability of modified sarcosine oxidase is achieved with a series of characterization analysis. It is owing to that the loosening of three-dimensional configuration can be restricted by the enzymatic surface protection with poly-Lys and subsequently maintained a more stable enzyme structure. The changed microenvironment around the enzyme in themodification process can also contribute to the better stability; Bacillus sp. BSD-8 [Tong 2014]

Storage:
- -70°C, dialyzed enzyme; Corynebacterium sp. [Kvalnes-Krick 1986]
- 37°C, pH 8.0, 7 days, residual activity of soluble enzyme is 7.9%, residual activity poly-lysine modified enzyme is 95.6%; Bacillus sp. BSD-8 [Tong 2014]
- frozen; Streptomyces sp. [Inouye 1987]

Crystal structure:
- alpha subunit contains NAD+ and putative folate binding site. The FAD binding site is in the beta subunit, FMN is bound at the interface of the alpha and beta subunit. A zinc ion, coordinated by three cysteine and one histidine side-chains, is bound to the delta subunit; Stenotrophomonas maltophilia [Chen 2006]
- complexed with methylthioacetate, pyrrole 2-carboxylate and sulfite, and sarcosine-reduced enzyme. Sarcosine oxidase comprises alpha-, beta-, gamma- and delta-subunits, FAD and FMN cofactors, and a large internal cavity. Methylthioacetate and pyrrole 2-carboxylate are sandwiched between the re-face of the FAD isoalloxazine ring and the beta-subunit C-terminal residues. Reduction of flavin cofactors shifts the beta-subunit A1 residue towards the alpha-subunit M55, forming a surface cavity at the oxygen-channel vestibule and rendering the beta-subunit C-terminal residues mobile. Three channels connect the cavity and the enzyme surface. Two of them exist in the inter-subunit space between alpha- and beta-subunits, and the substrate sarcosine seems to enter the active site through either of these channels and reaches the reside of the FAD isoalloxazine ring by traversing the mobile beta-subunit C-terminal residues. The third channel goes through the alpha-subunit and has a folinic acid-binding site; Corynebacterium sp. [Moriguchi 2010]
- enzyme in complex with dimethylglycine and folinic acid, vapor diffusion method, using 0.1 M Tris-HCl (pH 8.5), 1.9 M ammonium sulfate, and 10 mM CuSO4; Corynebacterium sp. U-96 [Ida 2005b]
- enzyme inhibitor complexes, discussion of active site bindung determinants; Bacillus sp. (in: Bacteria) [Wagner 2000a]
- in complex with dimethylglycine and folinic acid. The alpha subunit consists of two domains, contains NAD+ and binds folinic acid. The beta subunit contains dimethylglycine, FAD and FMN. The gamma subunit is in contact with two domains of alpha subunit and has possibly a folate-binding structure. The delta subunit contains a single atom of and has a Cys3His zinc finger structure; Corynebacterium sp. [Ida 2005a]
- mutants K265M, K265Q, K265A, K265R, to 1.6-2.1 A resolution. The overall structure of MSOX and residue conformation in the sarcosine binding cavity are unaffected by replacement of K265 with Met or Arg. The side chain of K265M exhibits the same configuration in each molecule of K265M crystals and is nearly congruent with K265 in wild-type MSOX. The side chain of K265R is dramatically shifted compared with K265, points in the opposite direction, and exhibits significant conformational variability between molecules of the same crystal. The major species in solutions of K265R is likely to contain a flipped-out R265 and exhibit negligible oxygen activation, similar to K265M. The 400fold higher oxygen reactivity observed with K265R is attributed to a minor flipped-in R265 conformer whose oxygen reactivity is similar to that of wild-type MSOX. Structural water molecule 1 is strikingly absent in K265M and K265R; Bacillus sp. (in: Bacteria) [Jorns 2010]
- R49K mutant after reconstitution with FAD, sitting drop vapor diffusion method, high salt or high PEG conditions; Bacillus sp. (in: Bacteria) [Hassan-Abdallah 2008b]
- recombinant protein; Bacillus sp. (in: Bacteria) [Trickey 1999]
- unliganded enzyme, high flexibility of the active site loop is important for enzyme activity; Bacillus sp. (in: Bacteria) [Nagata 2005]

Cloning:
- all four subunits; Corynebacterium sp. [Chlumsky 1993]
- enhancement of soluble expression of codon-optimized enzyme in Escherichia coli via chaperone co-expression; Thermomicrobium roseum [Tong 2016]
- expressed in Escherichia coli BL21 (DE3) in the form of inclusion bodies. Unfolded Bacillus sp. SOX was extracted from an inclusion body and reconstructed with FAD and a group of coenzyme-like compounds. The interactions between the enzyme and various ligands are simulated using molecular docking in the SwissDock service and DS 2.5 program. When the length of the ligand is reduced, the number of H bonds is also reduced. Furthermore, new bonds are formed between the enzyme and the ligands, owing to replacements at the position 7- or 8-sites. Based on the results of structural analysis, phosphoric acid and adenine groups in the natural coenzyme likely play vital roles in maintenance of the enzyme structure. The 7-and 8-site modifications in ligands could facilitate the formation of novel interactions that stabilize the complex. The activities of natural enzyme and refolded FAD-enzyme aree significantly reduced in the presence of organic solvents. However, when the enzyme is refolded with coenzyme-like ligands containing halogen atoms at the position 7- or 8-site, the trend towards reduction is effectively inhibited, and the enzymes exhibit considerably higher relative specificities; Bacillus sp. (in: Bacteria) [Xin 2016]
- expression in Bacillus subtilis; Thermomicrobium roseum [Xin 2019]
- expression in Escherichia coli; Bacillus sp. (in: Bacteria), Bacillus sp. BSD-8 [Jorns 2010, Tong 2013]
- expression in Escherichia coli as inclusion body; Thermomicrobium roseum [Zheng 2018]
- expression in Escherichia coli strain BL21; Bacillus sp. BSD-8 [Tong 2014]
- genes TK0116 and TK0117, separate cloning and expression in Eschericia coli strain BL21(DE3) of His-tagged alpha and beta subunits of SOX; Thermococcus kodakarensis [Lee 2012]
- integration strategy coupling codon and fermentation optimization is used for efficiently enhancing sarcosine oxidase production in recombinant Escherichia coli; Bacillus sp. (in: Bacteria) [Tong 2015]
- mutant proteins expressed as His-tag fusion proteins in Escherichia coli BL21(DE3); Bacillus sp. (in: Bacteria) [Zhao 2008]
- mutant proteins expressed in Escherichia coli BL21(DE3); Corynebacterium sp. U-96 [Saito 2007]
- native and mutant enzyme; Bacillus sp. (in: Bacteria) [Hassan-Abdallah 2008b]
- native and mutant enzyme in Escherichia coli BL21(DE3), R49 mutants contain His-tag; Bacillus sp. (in: Bacteria) [Hassan-Abdallah 2008a]

References:
[Inouye 1987] Inouye, Y.; Nishimura, M.; Matsuda, Y.; Hoshika, H.; Iwasaki, H.; Hujimura, K.; Asano, K.; Nakamura, S. Purification and characterization of sarcosine oxidase of Streptomyces origin (1987), Chem. Pharm. Bull., 35, 4194-4202.
[Ogushi 1988] Ogushi, S.; Nagao, K.; Emi, S.; Ando, M.; Tsuru, D. Sarcosine oxidase from Arthrobacter urefaciens: Purification and some properties (1988), Chem. Pharm. Bull., 36, 1445-1450.
[Matsuda 1987] Matsuda, Y.; Hoshika, H.; Inouye, Y.; Ikuta, S.; Matsuura, K.; Nakamura, S. Purification and characterization of sarcosine oxidase of Bacillus origin (1987), Chem. Pharm. Bull., 35, 711-717.
[Kim 1987] Kim, J.M.; Shimizu, S.; Yamada, H. Crystallization and characterization of sarcosine oxidase from Alcaligenes denitrificans subsp. denitrificans (1987), Agric. Biol. Chem., 51, 1167-1168.
[Kim 1986] Kim, J.M.; Shimizu, S.; Yamada, H. Sarcosine oxidase involved in creatinine degradation in Alcaligenes denitrificans subsp. denitrificans J9 and Arthrobacter spp. J5 and J11 (1986), Agric. Biol. Chem., 50, 2811-2816.
[Suzuki 1981] Suzuki, M. Purification and some properties of sarcosine oxidase from Corynebacterium sp. U-96 (1981), J. Biochem., 89, 599-607.
[Hayashi 1980a] Hayashi, S.; Nakamura, S.; Suzuki, M. Corynebacterium sarcosine oxidase: a unique enzyme having covalently-bound and noncovalently-bound flavins (1980), Biochem. Biophys. Res. Commun., 96, 924-930.
[Mori 1980] Mori, N.; Sano, M.; Tani, Y.; Yamada, H. Purification and properties of sarcosine oxidase from Cylindrocarpum didymum M-1 (1980), Agric. Biol. Chem., 44, 1391-1397.
[Kvalnes-Krick 1986] Kvalnes-Krick, K.; Schuman Jorns, M. Bacterial sarcosine oxidase: Comparison of two multisubunit enzymes containing both covalent and noncovalent flavin (1986), Biochemistry, 25, 6061-6069.
[Trickey 1999] Trickey, P.; Wagner, M.A.; Jorns, M.S.; Mathews, F.S. Monomeric sarcosine oxidase: Structure of a covalently flavinylated amine oxidizing enzyme (1999), Structure, 7, 331-345.
[Chikayama 2000] Chikayama, M.; Ohsumi, M.; Yokota, S. Enzyme cytochemical localization of sarcosine oxidase activity in the liver and kidney of several mammals (2000), Histochem. Cell Biol., 113, 489-495.
[Nishiya 2000] Nishiya, Y. A mutant sarcosine oxidase in which activity depends on flavin adenine dinucleotide (2000), Protein Expr. Purif., 20, 95-97.
[Chlumsky 1993] Chlumsky, L.J.; Zhang, L.; Ramsey, A.J.; Jorns, M.S. Preparation and properties of recombinant corynebacterial sarcosine oxidase: evidence for posttranslational modification during turnover with sarcosine (1993), Biochemistry, 32, 11132-11142.
[Zhao 2002b] Zhao, G.; Song, H.; Chen, Z.W.; Mathews, F.S.; Jorns, M.S. Monomeric sarcosine oxidase: role of histidine 269 in catalysis (2002), Biochemistry, 41, 9751-9764.
[Nishiya 1996] Nishiya, Y.; Imanaka, T. Analysis of interaction between the Arthrobacter sarcosine oxidase and the coenzyme flavin adenine dinucleotide by site-directed mutagenesis (1996), Appl. Environ. Microbiol., 62, 2405-2410.
[Nishiya 1995] Nishiya, Y.; Zuihara, S.; Imanaka, T. Active site analysis and stabilization of sarcosine oxidase by the substitution of cysteine residues (1995), Appl. Environ. Microbiol., 61, 367-370.
[Wagner 2000a] Wagner, M.A.; Trickey, P.; Chen, Z.W.; Mathews, F.S.; Jorns, M.S. Monomeric sarcosine oxidase: 1. Flavin reactivity and active site binding determinants (2000), Biochemistry, 39, 8813-8824.
[Eschenbrenner 2001] Eschenbrenner, M.; Chlumsky, L.J.; Khanna, P.; Strasser, F.; Jorns, M.S. Organization of the multiple coenzymes and subunits and role of the covalent flavin link in the complex heterotetrameric sarcosine oxidase (2001), Biochemistry, 40, 5352-5367.
[Mukouyama 2004] Mukouyama, E.B.; Oguchi, M.; Kodera, Y.; Maeda, T.; Suzuki, H. Low pKa lysine residues at the active site of sarcosine oxidase from Corynebacterium sp. U-96 (2004), Biochem. Biophys. Res. Commun., 320, 846-851.
[Guo 2006] Guo, K.; Ma, X.; Sun, G.; Zhao, Y.; Li, X.; Zhao, W.; Kai, L. Expression and characterization of a thermostable sarcosine oxidase (SOX) from Bacillus sp. in Escherichia coli (2006), Appl. Microbiol. Biotechnol., 73, 559-566.
[Ida 2005a] Ida, K.; Moriguchi, T.; Suzuki, H. Crystal structure of heterotetrameric sarcosine oxidase from Corynebacterium sp. U-96 (2005), Biochem. Biophys. Res. Commun., 333, 359-366.
[Zhao 2005] Zhao, G.; Jorns, M.S. Ionization of zwitterionic amine substrates bound to monomeric sarcosine oxidase (2005), Biochemistry, 44, 16866-16874.
[Hassan-Abdallah 2005] Hassan-Abdallah, A.; Bruckner, R.C.; Zhao, G.; Jorns, M.S. Biosynthesis of covalently bound flavin: isolation and in vitro flavinylation of the monomeric sarcosine oxidase apoprotein (2005), Biochemistry, 44, 6452-6462.
[Hassan-Abdallah 2006] Hassan-Abdallah, A.; Zhao, G.; Jorns, M.S. Role of the covalent flavin linkage in monomeric sarcosine oxidase (2006), Biochemistry, 45, 9454-9462.
[Chen 2006] Chen, Z.W.; Hassan-Abdulah, A.; Zhao, G.; Jorns, M.S.; Mathews, F.S. Heterotetrameric sarcosine oxidase: structure of a diflavin metalloenzyme at 1.85 A resolution (2006), J. Mol. Biol., 360, 1000-1018.
[Nagata 2005] Nagata, K.; Sasaki, H.; Ohtsuka, J.; Hua, M.; Okai, M.; Kubota, K.; Kamo, M.; Ito, K.; Ichikawa, T.; Koyama, Y.; Tanokura, M. Crystal structure of monomeric sarcosine oxidase from Bacillus sp. NS-129 reveals multiple conformations at the active-site loop (2005), Proc. Jpn. Acad. Ser. B Phys. Biol. Sci., 81, 220-224.
[Hassan-Abdallah 2008a] Hassan-Abdallah, A.; Zhao, G.; Jorns, M.S. Covalent flavinylation of monomeric sarcosine oxidase: identification of a residue essential for holoenzyme biosynthesis (2008), Biochemistry, 47, 1136-1143.
[Hassan-Abdallah 2008b] Hassan-Abdallah, A.; Zhao, G.; Chen, Z.W.; Mathews, F.S.; Schuman Jorns, M. Arginine 49 is a bifunctional residue important in catalysis and biosynthesis of monomeric sarcosine oxidase: a context-sensitive model for the electrostatic impact of arginine to lysine mutations (2008), Biochemistry, 47, 2913-2922.
[Zhao 2008] Zhao, G.; Bruckner, R.C.; Jorns, M.S. Identification of the oxygen activation site in monomeric sarcosine oxidase: role of lys265 in catalysis (2008), Biochemistry, 47, 9124-9135.
[Saito 2007] Saito, M.; Kanno, M.; Iizuka, H.; Suzuki, H. Kinetic studies on the role of Lys-171 and Lys-358 in the beta subunit of sarcosine oxidase from Corynebacterium sp. U-96 (2007), J. Biochem., 141, 799-815.
[Jorns 2010] Jorns, M.S.; Chen, Z.W.; Mathews, F.S. Structural characterization of mutations at the oxygen activation site in monomeric sarcosine oxidase (2010), Biochemistry, 49, 3631-3639.
[Moriguchi 2010] Moriguchi, T.; Ida, K.; Hikima, T.; Ueno, G.; Yamamoto, M.; Suzuki, H. Channeling and conformational changes in the heterotetrameric sarcosine oxidase from Corynebacterium sp. U-96 (2010), J. Biochem., 148, 491-505.
[Liu 2010] Liu, H.; Sun, G.; Ma, X.; Sun, L.; Lu, X.; Zhang, P. Purification and characterization of a sarcosine oxidase from Bacillus sp. BSD-8 (2010), Chin. J. Biotechnol., 26, 335-340.
[Lee 2012] Lee, S.; Jia, B.; Pham, B.P.; Shao, Y.; Kwak, J.M.; Cheong, G.W. Architecture and characterization of sarcosine oxidase from Thermococcus kodakarensis KOD1 (2012), Extremophiles, 16, 87-93.
[Pundir 2011] Pundir, C.; Chauhan, N.; Kumari, G.; Vandana, C. Immobilization of Arthrobacter sarcosine oxidase onto alkylamine and arylamine glass and its application in serum sarcosine determination (2011), Indian J. Biotechnol., 10, 219-223.
[Saito 2012] Saito, M.; Itoh, A.; Suzuki, H. Deuterium kinetic isotope effects in heterotetrameric sarcosine oxidase from Corynebacterium sp. U-96: the anionic form of the substrate in the enzyme-substrate complex is a reactive species (2012), J. Biochem., 151, 633-642.
[Watanabe 2015] Watanabe, G.; Nakajima, D.; Hiroshima, A.; Suzuki, H.; Yoneda, S. Analysis of water channels by molecular dynamics simulation of heterotetrameric sarcosine oxidase (2015), Biophys. Physicobiol., 12, 131-137 .
[Pietra 2015] Pietra, F. On the quest of dioxygen by monomeric sarcosine oxidase. A molecular dynamics investigation (2015), Chem. Biodivers., 12, 1163-1171 .
[Tong 2014] Tong, Y.; Xin, Y.; Yang, H.; Zhang, L.; Wang, W. Efficient improvement on stability of sarcosine oxidase via poly-lysine modification on enzyme surface (2014), Int. J. Biol. Macromol., 67, 140-146 .
[Tong 2016] Tong, Y.; Feng, S.; Xin, Y.; Yang, H.; Zhang, L.; Wang, W.; Chen, W. Enhancement of soluble expression of codon-optimized Thermomicrobium roseum sarcosine oxidase in Escherichia coli via chaperone co-expression (2016), J. Biotechnol., 218, 75-84 .
[Bucci 2016] Bucci, A.; Yu, T.Q.; Vanden-Eijnden, E.; Abrams, C.F. Kinetics of O2 entry and exit in monomeric sarcosine oxidase via Markovian Milestoning Molecular Dynamics (2016), J. Chem. Theory Comput., 12, 2964-2972 .
[Xin 2016] Xin, Y.; Zheng, M.; Wang, Q.; Lu, L.; Zhang, L.; Tong, Y.; Wang, W. Structural and catalytic alteration of sarcosine oxidase through reconstruction with coenzyme-like ligands (2016), J. Mol. Catal. B, 133, S250-S258.
[Tong 2013] Tong, Y.; Xin, Y.; Yang, H.; Zhang, L.; Tao, X.; Xu, H.; Wang, W. Novel affinity purification of monomeric sarcosine oxidase expressed in Escherichia coli (2013), J. Sep. Sci., 36, 3086-3092 .
[Tong 2015] Tong, Y.; Yang, H.; Xin, Y.; Zhang, L.; Wang, W. Novel integration strategy coupling codon and fermentation optimization for efficiently enhancing sarcosine oxidase (SOX) production in recombinant Escherichia coli (2015), World J. Microbiol. Biotechnol., 31, 707-716 .
[Kumar 2017] Kumar, P.; Jaiwal, R.; Pundir, C.S. An improved amperometric creatinine biosensor based on nanoparticles of creatininase, creatinase and sarcosine oxidase (2017), Anal. Biochem., 537, 41-49 .
[Lahham 2021] Lahham, M.; Jha, S.; Goj, D.; Macheroux, P.; Wallner, S. The family of sarcosine oxidases Same reaction, different products (2021), Arch. Biochem. Biophys., 704, 108868 .
[Ida 2005b] Ida, K.; Moriguchi, T.; Suzuki, H. Crystal structure of heterotetrameric sarcosine oxidase from Corynebacterium sp. U-96 (2005), Biochem. Biophys. Res. Commun., 333, 359-366 .
[Hayashi 1980b] Hayashi, S.; Nakamura, S.; Suzuki, M. Corynebacterium sarcosine oxidase A unique enzyme having covalently-bound and noncovalently-bound flavins (1980), Biochem. Biophys. Res. Commun., 96, 924-930 .
[Jorns 1985] Jorns, M.S. Properties and catalytic function of the two nonequivalent flavins in sarcosine oxidase (1985), Biochemistry, 24, 3189-3194 .
[Zheng 2018] Zheng, M.; Hao, M.; Fan, G.; Zhang, Y.; Xin, Y.; Zhang, L. Preparation, reconstruction, and characterization of a predicted Thermomicrobium roseum sarcosine oxidase (2018), Mol. Catal., 455, 132-142 .
[Xin 2019] Xin, Y.; Hao, M.; Fan, G.; Zhang, Y.; Zhang, L. Soluble expression of Thermomicrobium roseum sarcosine oxidase and characterization of N-demethylation activity (2019), Mol. Catal., 464, 48-56 .